Theobromine, calcium salt
KEGG compound C19601
Also called: 3,7-Dihydro-3,7-dimethyl-1H-purine-2,6-dione, calcium salt

Properties:
* Formula: (C7H8N4O2)2. Ca
* Exact mass: 400.0920
* Mol weight: 400.41

Cross-references:
* CAS: 34428-50-7
* PubChem: 163311899
